Variant: PCGF2 mutation
KEGG variant 7703v1, Homo sapiens
Type: Loss of function
Gene: PCGF2  polycomb group ring finger 2

Variations:
* mutations; OmimVar: 600346

Networks:
* Epigenetic regulation by Polycomb complexes (nt06523)

Diseases:
* Turnpenny-Fry syndrome (H02611)

References:
* Turnpenny PD et al. Missense Mutations of the Pro65 Residue of PCGF2 Cause a Recognizable Syndrome Associated with Craniofacial, Neurological, Cardiovascular, and Skeletal  Features. Am J Hum Genet 103:786-793 (2018) doi:10.1016/j.ajhg.2018.09.012
